Role of Shiga/Vero toxins in pathogenesis
Role of Shiga/Vero toxins in pathogenesis. Fumiko Obata, et al. Microbiol Spectr. ;2(3):10.1128/microbiolspec.EHEC-0005-2013. PMC4270003, Figure 6

A part of Gb3synthesis pathway is shown. From lactosylceramide (LacCer) to Gb3, alpha 1, 4-galactosyltransferase (EC 2.4.1.228) adds a galactose to LacCer to produce Gb3. Likewise, UDP-GalNAc: beta 1,3-galactosaminyltransferase (EC 2.4.1.79) works on Gb3 to make Gb4. In the catabolic pathway, beta-hexosaminidase (EC 3.2.1.52) degrades Gb4 to Gb3, and alpha-galactosidase (EC 3.2.1.22) makes LacCer from Gb3.
